Ankyrin SOCS box (ASB)
Organism: Homo sapiens
Source: UniProt family, family

Members (18):
1. ASB1, ASB10, ASB11, ASB12, ASB13, ASB14, ASB15, ASB16, ASB17, ASB18, ASB2, ASB3, ASB4, ASB5, ASB6, ASB7, ASB8, ASB9